SynGO synapse annotation of Calm1
Organism: Rattus norvegicus
Type: Gene Ontology causal activity model
Rationale: Immunogold labelling identified Calmodulin in both the pre and postsynaptic compartment. In addition, a further quantitative analysis of immunogold identified a selective accumulation of Calmodulin immunoreactivity underneath the morphologically defined postsynaptic density. As the CALM 1-3 genes are expressed in the hippocampus, these pools of synaptic calmodulin could derive from any or all of the CALM genes.. Experimental description: M&M: "Young Sprague-Dawley rats (postnatal day 5 or 6) were purchased from Charles River Laboratories" antibody: "CaM was labeled with an anti-CaM antibody (Epitomics, CA, USA) and an anti-rabbit antibody coupled to 10-nm gold particles (Electron Microscopy Sciences, PA, USA)." Immunogen Synthetic peptide. This information is proprietary to Abcam and/or its suppliers. However the protein will recognize all calmodulin encoded by 3 non allelic genes that generate identical polypeptides.

Annotated activities:
1. activity of Calm1 [author statement without traceable support, cell-based assay, electron microscopy, immunodetection assay: PMID 22848456]
   occurs in: postsynaptic cytosol (part of Schaffer collateral - CA1 synapse) [PMID 22848456]

Gene products: Calm1